Organism: Homo sapiens
Source: UniProt tissue, tissue

Members (3):
EGLN2, FOLH1, MSMP

Category: Prostate epithelium